Pathway figure: Regulation of the Nitric Oxide Pathway Genes by Tetrahydrofurandiols: Microarray Analysis of MCF-7 Human Breast Cancer Cells
Paper: Regulation of the Nitric Oxide Pathway Genes by Tetrahydrofurandiols: Microarray Analysis of MCF-7 Human Breast Cancer Cells. Kevin Shoulars, et al. Cancer Lett. ;264(2):265-273. PMC2443634, F1

Caption: D-Chip output was analyzed by Ingenuity to generate the diagram. The results represent mean fold-change in gene expression in response to THF-diol treatment relative to ethanol control. Significantly (p<0.05) up-regulated genes are in pink and down-regulated genes are in green.
